GTF3C4: innate immunity interactions
Curated in InnateDB. Organism: Homo sapiens.

EED interacts with GTF3C4 (physical association). anti bait coimmunoprecipitation, epithelial cell, prostate gland, PMID 24457600; affinity chromatography technology, PMID 24457600